A KEGG ortholog group

Functional classification:
* KEGG Orthology (KO) > Brite Hierarchies > Protein families: signaling and cellular processes > Domain-containing proteins not elsewhere classified
* Domain-containing proteins not elsewhere classified > Pleckstrin homology (PH) domain-containing proteins > Other PH domain-containing proteins

Name of this ortholog: pleckstrin homology domain-containing family H
KEGG ortholog K24020
Symbol: PLEKHH

Genes in model organisms:
* Homo sapiens (human): PLEKHH2, PLEKHH1
* Mus musculus (house mouse): Plekhh1, Plekhh2
* Drosophila melanogaster (fruit fly): CG43867
* Caenorhabditis elegans (nematode): max-1
* Rattus norvegicus (rat): Plekhh2, Plekhh1
* Danio rerio (zebrafish): plekhh1, plekhh2

References:
* Greene CN et al. Sequence variants in the PLEKHH2 region are associated with diabetic nephropathy in the GoKinD study population. Hum Genet 124:255-62 (2008) PMID:18752002
